Type: protein
Organism: Homo sapiens

Curated causal relations that act on it:
- ACAT1 (Acetyl-CoA acetyltransferase, mitochondrial) down-regulates the activity of [this protein] by acetylation.
  Evidence (PMID 34289383): We previously reported that the mitochondrial fraction of FLT3 activates acetyl-CoA acetyltransferase ACAT1 in mitochondria via Y407 phosphorylation to acetylate and inhibit mitochondrial pyruvate dehydrogenase A (PDHA) and PDH phosphatase 1 ([this protein])
- ABL1 (Tyrosine-protein kinase ABL1) down-regulates the activity of [this protein] by phosphorylation at Tyr94 (SILKANEySFKVPEF).
  Evidence (PMID 24962578; Mus musculus, NIH-3T3 cell): Here we report that phosphorylation at another tyrosine residue, Tyr-94, inhibits [this protein] by reducing the binding ability of [this protein] to lipoic acid, which is covalently attached to the L2 domain of dihydrolipoyl acetyltransferase (E2) to recruit [this protein] to PDC. We found that multiple oncogenic tyrosine kinases directly phosphorylated [this protein] at Tyr-94, and Tyr-94 phosphorylation of [this protein] was common in diverse human cancer cells and primary leukemia cells from patients.
- FGFR1 (Fibroblast growth factor receptor 1) down-regulates the activity of [this protein] by phosphorylation at Tyr94 (SILKANEySFKVPEF).
  Evidence (PMID 24962578; Mus musculus, NIH-3T3 cell): Here we report that phosphorylation at another tyrosine residue, Tyr-94, inhibits [this protein] by reducing the binding ability of [this protein] to lipoic acid, which is covalently attached to the L2 domain of dihydrolipoyl acetyltransferase (E2) to recruit [this protein] to PDC. We found that multiple oncogenic tyrosine kinases directly phosphorylated [this protein] at Tyr-94, and Tyr-94 phosphorylation of [this protein] was common in diverse human cancer cells and primary leukemia cells from patients.
- JAK2 (Tyrosine-protein kinase JAK2) down-regulates the activity of [this protein] by phosphorylation at Tyr94 (SILKANEySFKVPEF).
  Evidence (PMID 24962578; Mus musculus, NIH-3T3 cell): Here we report that phosphorylation at another tyrosine residue, Tyr-94, inhibits [this protein] by reducing the binding ability of [this protein] to lipoic acid, which is covalently attached to the L2 domain of dihydrolipoyl acetyltransferase (E2) to recruit [this protein] to PDC. We found that multiple oncogenic tyrosine kinases directly phosphorylated [this protein] at Tyr-94, and Tyr-94 phosphorylation of [this protein] was common in diverse human cancer cells and primary leukemia cells from patients.

Regulated entity: PDP1
Identifier: Q9P0J1
Protein name: [Pyruvate dehydrogenase [acetyl-transferring]]-phosphatase 1, mitochondrial